ZNHIT1 (zinc finger, HIT-type containing 1)
Signalling relations curated in SPIKE. Organism: Homo sapiens.

Member of: SRCAP-(SWR-C) (complex)
Interacts with: DMAP1 (Y2H) [PMID 17145710]; VPS72 (Y2H) [PMID 17145710]; MAPK14 (Y2H) [PMID 18624398]; ACTL6A (Y2H) [PMID 17145710]; RUVBL2 (Y2H) [PMID 17145710]; YEATS4 (Y2H) [PMID 17145710]; RUVBL1 (Y2H) [PMID 17145710]; CSNK2B (IP) [PMID 14667819, 16713569]; ACTR6 (Y2H) [PMID 17145710]